Reaction class: C1b-C1c:*-C1c:C1b+N1a-C1b+N1a
KEGG reaction class RC00264 (atom-type changes at the reaction centre, the different atoms and the matched atoms)

Substrate-product pairs
Ethanolamine phosphate / Sphinganine 1-phosphate
Ethanolamine phosphate / Sphingosine 1-phosphate

Reactions
Sphinganine 1-phosphate <=> Ethanolamine phosphate + Hexadecanal (R02464)
Sphingosine 1-phosphate <=> Ethanolamine phosphate + Hexadecenal (R06516)

Pathways
Sphingolipid metabolism (rn00600)
Metabolic pathways (rn01100)

Orthologs
sphinganine-1-phosphate aldolase [EC:4.1.2.27] (K01634)
